NAD+ + (S)-Lactic acid = NADH + Pyruvic acid ( Pyruvate metabolism )

Organism: Homo sapiens
Source: INOH (Pathway Commons 12) MI0035760

Steps:

(1) Oxidation/reduction
Inputs: (S)-Lactic acid + NAD+
Outputs: Pyruvic acid + NADH
Reversible.
Compartment: cell
Catalysed by: LDHA | LDHB | LDHC | LDHAL6B
Follows, from another pathway: NAD+ + (S)-Malic acid = NADH + Pyruvic acid + CO2 ( Pyruvate metabolism ); NAD+ + (R)-Lactic acid = NADH + Pyruvic acid ( Pyruvate metabolism )

Members (4): LDHA, LDHAL6B, LDHB, LDHC